A biochemical reaction

[Equation]
(beta-D-Mannuronate)n <=> (Alginate)n

[Compounds]
  (Alginate)n (C01768, (C6H8O6)n)
  (beta-D-Mannuronate)n (C05144, (C6H8O6)n)

[Substrate-product pairs]
  (Alginate)n / (beta-D-Mannuronate)n (RC00509)

[Pathways]
  Fructose and mannose metabolism (map00051)
  Metabolic pathways (map01100)

This reaction is Poly(beta-D-mannuronate) C5-epimerase.
KEGG reaction R08693

[Enzymes]
  mannuronan 5-epimerase (EC 5.1.3.37)

[Orthologs]
  mannuronan 5-epimerase (algG, K01795)

[Cross-references]
  RHEA: 45575
